ZWINT (Homo sapiens): relations recorded in Comparative Toxicogenomics Database
Pathway Commons computed the links between genes from records about chemicals. Many just mean that two genes share a chemical or a treatment in the cited papers.

ZWINT has its expression controlled by INS [PMID 28628672].
ZWINT has its state changed by AQP7 [PMID 11972053, 32406909]; AQP9 [PMID 11972053, 19341753, 32406909]; AS3MT [PMID 28537708, 32406909]; CTSL [PMID 23968587, 32406909]; GSTO1 [PMID 16930657, 32406909]; PNP [PMID 12928150, 19248796, 32406909]; SLCO1B1 [PMID 16479312, 32406909].
ZWINT is affected by 17beta-estradiol [PMID 16474171, 19167446, 19698761]; 2,3,7,8-tetrachlorodibenzodioxine [PMID 21802500, 22574217, 33387578]; 2,3-dimethoxynaphthalene-1,4-dione [PMID 17547211, 19031421]; 3-isobutyl-1-methyl-7H-xanthine [PMID 28628672]; 4,4'-sulfonyldiphenol [PMID 28628672]; Arsenic Trioxide [PMID 17547211]; BKM120 [PMID 36139627]; Dasatinib [PMID 20579391]; Delta(9)-tetrahydrocannabinol [PMID 18454173]; Enterolactone [PMID 19167446]; Mercury [PMID 17547211]; N-Nitrosopyrrolidine [PMID 32234424]; N-methyl-4-phenylpyridinium [PMID 24810058]; Resveratrol [PMID 15767336, 19167446]; Selenium [PMID 19244175]; acrylamide [PMID 32763439]; afimoxifene [PMID 19698761]; aflatoxin B1 [PMID 20106945, 27153756]; all-trans-retinoic acid [PMID 33167477]; antimony(0) [PMID 17547211]; aristolochic acid A [PMID 33212167]; arsenite(3-) [PMID 32406909]; azathioprine [PMID 22623647]; benzo[a]pyrene [PMID 14625279, 19770486, 20064835, 21569818, 21802500, 32234424]; benzo[a]pyrene diol epoxide I [PMID 20382639].
ZWINT is affected by bicalutamide [PMID 15638997]; bisphenol A [PMID 16474171, 25181051, 29275510, 30816183, 30903817, 32528016 and 1 more]; calcitriol [PMID 21592394]; chromium atom [PMID 17547211]; cisplatin [PMID 27392435, 27594783]; cobalt dichloride [PMID 19320972]; copper(II) sulfate [PMID 19549813]; coumestrol [PMID 19167446]; cyclosporin A [PMID 20106945, 21632981, 25562108]; dexamethasone [PMID 28628672]; diallyl trisulfide [PMID 34995734]; dicrotophos [PMID 28302478]; dioxygen [PMID 26516004]; dipotassium bis[mu-tartrato(4-)]diantimonate(2-) trihydrate [PMID 17547211]; fulvestrant [PMID 19016759]; genistein [PMID 16474171]; indometacin [PMID 28628672]; lucanthone [PMID 21148553]; menadione [PMID 20044591]; methylarsonous acid [PMID 24625837]; nickel atom [PMID 25583101]; niclosamide [PMID 36318118]; palbociclib [PMID 22869556]; paracetamol [PMID 22230336, 29067470, 33387578]; perfluorononanoic acid [PMID 32588087].
ZWINT is affected by phorbol 13-acetate 12-myristate [PMID 19031421]; piroxicam [PMID 21858171]; polychlorobiphenyl [PMID 16474171]; potassium dichromate [PMID 17547211]; propanal [PMID 26079696]; quinolin-8-ol [PMID 21632981]; silicon dioxide [PMID 23806026]; sirolimus [PMID 19016759]; sodium arsenite [PMID 25270620, 29301061, 34032870]; sotorasib [PMID 36139627]; sunitinib [PMID 31533062]; testosterone [PMID 21592394]; trametinib [PMID 36139627]; troglitazone [PMID 19140230]; urethane [PMID 28818685]; valproic acid [PMID 17292431, 25979313, 29154799].
ZWINT is in a complex with G3BP1.